Pathway figure: TrkB signaling-mediated cell survival and the Nrf2-ARE antioxidant system
Paper: Neuroprotection Against Oxidative Stress: Phytochemicals Targeting TrkB Signaling and the Nrf2-ARE Antioxidant System. Md. Abdul Hannan, et al. Front Mol Neurosci. 2020;13:116. PMC7346762, FIGURE 2
Automatic matches of the figure's words to Homo sapiens gene names (unchecked): BDNF, GRB2, GAB1, MAF

Caption: TrkB signaling-mediated cell survival and the Nrf2-ARE antioxidant system. Neurons maintain survival and connectivity through neurotrophin signaling pathway such as the PI3K/Akt, MAPK (Ras/ref/Erk), and PLCγ (PKC or CaMK) pathways. The PI3K/Akt pathway destabilizes Nrf2-Keap1 complex, which under basal conditions leads to the ubiquitination and degradation of Nrf2 by proteasomal system, and thus, promotes the nuclear translocation of Nrf2. This, in turn, activates the Nrf2-ARE antioxidant system and results in the expressions of multiple genes that encode antioxidant enzymes responsible for redox metabolism and GSH synthesis and metabolism. Activated Akt also regulates cell survival by maintaining a balance between pro-apoptotic and anti-apoptotic proteins. Furthermore, MAPK and PLCγ signaling pathways regulate neuronal survival and the transcriptions of CREB-dependent genes that encode BDNF and other proteins required for synaptic plasticity and neurogenesis. Phytochemicals may promote cell survival by activating TrkB signaling by functioning as BDNF mimetics or by promoting Akt phosphorylation or inhibiting Nrf2-Keap1 complex, and thus, activating the antioxidant defense system. TrkB signaling and the Nrf2-ARE antioxidant system are complementary to each other and simultaneous activation of these pathways has been shown to confer neuroprotection against OS and to attenuate memory and cognition impairments in patients with NDDs or brain injury. BDNF, brain-derived neurotrophic factor; PI3K, phosphatidyl inositol-3 kinase; Akt, protein kinase B; MEK1/2, mitogen-activated protein kinase kinase; ERK1/2, extracellular signal-regulated kinase 1/2; PLCγ, phospholipase C-γ; DAG, diacylglycerol; PKC, protein kinase C; IP3, inositol 1,4,5-trisphosphate; CaM, calmodulin; CaMK, Ca2+/calmodulin-dependent protein kinase; CREB, cAMP response element-binding protein); CBP, CREB binding protein; CRE, cAMP response elements; Nrf2, nuclear factor erythroid 2-related factor 2; Keap1, Kelch-like ECH-associated protein 1; MAF, small musculoaponeurotic fibrosarcoma; ARE, antioxidant response elements.
